EC 1.13.11.58: linoleate 9S-lipoxygenase (BRENDA) (part 2 of 3)

Specific activity:
- 493 µmol/min/mg; Musa acuminata [Kuo 2006]

Function:
- evolution (DNA and amino acid sequence determination and analysis of LOX1 and LOX2 isozymes, phylogenetic analysis, only LOX1:Md:1a exhibits a glycine residue (Gly567) responsible for dual positional specificity and (R)-LOX activity); Malus domestica [Schiller 2015]
- evolution (analysis of functional domains, families and motifs along with the phylogenetic analysis); Solanum tuberosum [Rameshwari 2015]
- malfunction (CaLOX1-silenced pepper plants are more susceptible to Xanthomonas campestris pv. vesicatoria and Colletotrichum coccodes infection); Capsicum annuum [Hwang 2010]
- malfunction (antisense expression of Osr9-lox1 (asr9lox1) decrease the amount of wound-induced (Z)-3-hexenal but increase levels of striped stem borer (SSB)-induced linolenic acid, jasmonic acid, salicylic acid and trypsin protease inhibitors. These changes are associated with increased resistance in rice to the larvae of the SSB Chilo suppressalis. Silencing Osr9-LOX1 results in increased jasmonic acid, salicylic acid and green leaf volatiles ((Z)-3-hexenal) levels); Oryza sativa Japonica Group [Zhou 2014]
- malfunction (enzyme mutants are more resistant to infections with Fusarium verticillioides); Zea mays [Battilani 2018]
- malfunction (inactivation of ZmLOX3 results not only in reduced levels of fumonisin production and decreased conidiation of Fusarium verticillioides but also in decreased disease severity caused by distantly related fungal pathogens Colletotrichum graminicola and Cochliobolus heterostrophus. Hypothesis: certain fungi may require host plant 9-LOX-derived oxylipins to upregulate their developmental processes such as conidiation and mycotoxin production. Although 9-LOX derived oxylipins are reduced in the lox3-4 mutant, no significant differences of 13-LOX products derived from either C18:2 or C18:3 are observed between the embryos of wild types and lox3-4 mutants); Zea mays [Gao 2007]
- malfunction (mutants that lack LOX1 and LOX5 function develop more emergent (stage VIII) and lateral roots than wild-type plants); Arabidopsis thaliana [Vellosillo 2007]
- malfunction (partial impairment of lox1 and dox1, encoding 9-lipoxygenase and alpha-dioxygenase, mutants to activate systemic acquired resistance against virulent Pseudomonas syringae pv. tomato strain Pst DC3000, enhanced susceptibility of lox1 to the virulent Pseudomonas syringae pv. tomato strain Pst DC3000. 9-Ketooctadecatrienoic acid levels are reduced in lox1 and lox1 dox1 plants but strongly increased in the dox1 mutant due to metabolic interaction of the two pathways. Mutant lox1 dox1 seedlings are hypersensitive to the growth-inhibitory effect of abscisic acid and show enhanced activation of abscisic acid-inducible marker genes as compared with wild-type plants. Phenotypes, overview); Arabidopsis thaliana [Vicente 2012]
- metabolism (9-lipoxygenase-generated fatty acid hydroperoxides are converted into specific trihydroxy acids by the EAS-epoxide hydrolase pathway in the beetroot. The linolenic acid-derived hydroperoxide 9(S)-hydroperoxy-10(E),12(Z),15(Z)-octadecatrienoic acid is converted into 9(S),12(S),13(S)-trihydroxy-10(E),15(Z)-octadecadienoic acid (fulgidic acid). On the other hand, the 13-lipoxygenase-generated hydroperoxides of linoleic or linolenic acids fail to produce significant amounts of trihydroxy acids. Short-time incubation of 9(S)-hydroperoxy-10(E),12(Z)-octadecadienoic acid affords the epoxy alcohol 12(R),13(S)-epoxy-9(S)-hydroxy-10(E)-octadecenoic acid as the main product indicating the sequence 9-hydroperoxide to epoxy alcohol to trihydroxy acid catalyzed by epoxy alcohol synthase and epoxide hydrolase activities, respectively); Beta vulgaris [Hamberg 2011]
- metabolism (plant 9-lipoxygenases and alpha-dioxygenases initiate the synthesis of oxylipins after bacterial infection. Pretreatment with 9-LOX- and alpha-DOX-generated oxylipins protected plant tissues against bacterial infection, especially 9-oxo-10(E),12(Z),15(Z)-octadecatrienoic acid, which is produced from linolenic acid by 9-LOX); Arabidopsis thaliana [Vicente 2012]
- metabolism (the enzyme is involved in the LOX pathway, overview); Malus domestica [Schiller 2015]
- metabolism (the enzyme takes part in the LOX pathway, overview); Solanum tuberosum [Rameshwari 2015]
- physiological function (CaLOX1 positively regulates defense and cell death responses to microbial pathogens); Capsicum annuum [Hwang 2010]
- physiological function (LOX1 and LOX5 may function as regulators of root development by controlling the emergence of lateral roots through the production of (10E,12Z)-9-hydroperoxy-10,12-octadecadienoate); Arabidopsis thaliana [Vellosillo 2007]
- physiological function (ZmLOX3 is required for normal plant development. The ZmLOX3-mediated pathway may act as a root-specific suppressor of all three major defense signaling pathways to channel plant energy into growth processes, but is required for normal levels of resistance against nematodes); Zea mays [Gao 2008]
- physiological function (chitosan-induced AgLOX1 encodes a 9-lipoxygenase potentially involved in the defense response through 9-LOX pathway leading to biosynthesis of antimicrobial compounds in Adelostemma gracillimum seedlings); Cynanchum gracillimum [Li 2012]
- physiological function (enzyme Osr9-LOX1 plays an important role in regulating an herbivore-induced jasmonic acid burst and cross-talk between jasmonic acid and salicylic acid, and in controlling resistance in rice to chewing and phloem-feeding herbivores); Oryza sativa Japonica Group [Zhou 2014]
- physiological function (enzyme is involved in cell death during cotton hypersensitive reaction); Gossypium hirsutum [Marmey 2007]
- physiological function (isoform Lox12 is implicated in fungal defense); Zea mays [Woldemariam 2018]
- physiological function (lipoxygenase (LOX) is an important contributor to the formation of aroma-active C6 aldehydes in apple (Malus domestica) fruit upon tissue disruption, role in autonomously produced aroma volatiles from intact tissue, overview. The genetic association with a quantitative trait locus for fruit ester and the remarkable agreement in regio- and stereoselectivity of the LOX1:Md:1a reaction with the overall LOX activity found in mature apple fruits, suggest a major physiological function of LOX1:Md:1a during climacteric ripening of apples. While isozymes LOX1:Md:1c, LOX2:Md:2a, and LOX2:Md:2b may contribute to aldehyde production in immature fruit upon cell disruption isozyme, LOX1:Md:1a probably regulates the availability of precursors for ester production in intact fruit tissue. Both 9- and 13-hydroperoxides can be catabolized to aroma-active volatile aldehydes by hydroperoxide lyase. Only 13-LOX activity contributes to the apple aroma due to the formation of precursors of C6 volatile compounds. The dioxygenation of PUFAs by 9- and 13-LOX activity forms precursors for important phytooxylipins with functions in plant defense, wound signaling, senescence and fruit ripening); Malus domestica [Schiller 2015]
- physiological function (putative role for this gene in defense against insects); Zea mays [Park 2010]
- physiological function (r9-LOX1 positively regulates the amount of nonanal but negatively regulates acetic acid and hexanal. The negative regulation may be due to a mechanism of negative feedback between LOX family members); Oryza sativa Japonica Group [Roychowdhury 2016]
- physiological function (the LOX1 pathway is involved in regulating abscisic acid responses); Arabidopsis thaliana [Vicente 2012]
- physiological function (the enzyme is a major susceptibility factor induced by fungal linoleate diol synthase 1-derived oxylipins to suppress jasmonate-stimulating 9-lipoxygenases. Enzyme-mediated signaling promotes the biosynthesis of virulence-promoting oxylipins in Fusarium verticillioides. Host enzyme-produced oxylipins are essential for the normal infection and colonization processes of maize seed by Fusarium verticillioides); Zea mays [Battilani 2018]
- physiological function (the enzyme plays an important role in hormonal stress response during fruit ripening); Diospyros kaki [Meng 2017]
- physiological function (the tuberization protein linoleate 9S-lipoxygenase 3 is not the only gene responsible for tuberization in potato. Tuber formation process regulation, overview); Solanum tuberosum [Rameshwari 2015]

Expression:
- isoform LOX9 is not influenced by heat or cold stress; Solanum lycopersicum [Upadhyay 2019]
- the expression levels of all isoforms are not affected by the Plasmodiophora brassicae infection; Raphanus sativus [Wang 2019]
- down-regulated (enzyme expression is evidently suppressed in cultivar Fupingjianshi fruit treated with 0.1 mM salicylic acid for 10 min); Diospyros kaki [Meng 2017]
- down-regulated (isoform LOX1 expression is considerably downregulated at low temperature (4°C). Isoforms LOX2 and LOX5 are considerably downregulated by low (4°C) and high (40°C) temperature, and NaCl treatment); Raphanus sativus [Wang 2019]
- down-regulated (isoforms LOX1, 2, 8, and 14 are immediately downregulated by heat stress. Isoform LOX2 is immediately downregulated by cold stress. Isoforms LOX2, 5, 7, 8, 13, and 14 are immediately downregulated by salt stress. Isoforms LOX5 and 7 are immediately downregulated by drought stress); Solanum lycopersicum [Upadhyay 2019]
- up-regulated (FvLDS1 induces maize LOX3 expression to suppress defence-related maize 9-LOXs); Zea mays [Battilani 2018]
- up-regulated (GhLOX1 is highly expressed in the cultivar Reba B50 during the interaction with the avirulent race 18 of Xanthomonas campestris pv malvacearum. Transcription positively responds to both hormones salicylic acid and jasmonic acid); Gossypium hirsutum [Marmey 2007]
- up-regulated (expression of CaLOX1 is induced 1 h after infection by the virulent strain Ds1, peaks at 20 h, and decreased thereafter. Expression of CaLOX1 is significantly increased by mock inoculation. The induction of CaLOX1 transcript in mock-inoculated or virulent Xcv inoculated leaves may be due, in part, to the wounding effect. Treatment with ethylene, SA, NaCl, and methyl viologen significantly induces CaLOX1 in pepper leaves); Capsicum annuum [Hwang 2010]
- up-regulated (expression of a maize 9-LOX gene, ZmLOX3, increases steadily and peaks at 7 days after inoculation with Meloidogyne incognita root-knot nematodes); Zea mays [Gao 2008]
- up-regulated (herbivore infestation, mechanical wounding and jasmonic acid treatment either repress or do not enhance the level of Osr9-LOX1 transcripts at early stages but do at later stages); Oryza sativa Japonica Group [Zhou 2014]
- up-regulated (herbivore infestation, mechanical wounding and jasmonic acid treatment either repress or do not enhance the level of Osr9-LOX1 transcripts at early stages but do at later stages, whereas salicylic acid (SA) treatment quickly increases the transcript level of Osr9-LOX1); Oryza sativa Japonica Group [Zhou 2014]
- up-regulated (isoform LOX1 expression is considerably upregulated by PEG treatment); Raphanus sativus [Wang 2019]
- up-regulated (isoforms LOX5, 6, 7, and 13 are immediately upregulated by heat stress. Isoforms LOX1, 6, 7, 8, 13, and 14 are immediately upregulated by cold stress. Isoforms LOX1, 6, and 9 are immediately upregulated by salt stress. Isoforms LOX1, 2, 6, 7, 8, 9, and 13 are immediately upregulated by drought stress); Solanum lycopersicum [Upadhyay 2019]
- up-regulated (lipoxygenase expression is induced very rapidly only in the salt-tolerant cells and in a transient manner. The induction is specific to salt stress and does not occur with other osmotic-stress-inducing agents, such as polyethylene glycol or mannitol, or under hot or cold conditions, or in the presence of abscisic acid. The induction is eliminated by the antioxidants dithiothreitol and kaempferol); Citrus sinensis [Ben-Hayyim 2001]
- up-regulated (the enzyme expression in cultivar Fupingjianshi increases sharply and reaches a peak on the same day (12 days) as ethylene production, then decreases towards the late stages of ripening. The expression level in cultivar Ganmaokui also increases several-fold during late ripening, reaching a maximum at 20 days after harvest. Enzyme expression is stimulated strongly in cultivar Fupingjianshi fruit treated with 0.189 mM abscisic acid for 2 min); Diospyros kaki [Meng 2017]
- up-regulated (the enzyme expression is highly induced by agroinfiltration of the plant leaves using a tobacco mosaic virus based vector system); Nicotiana benthamiana [Huang 2011]
- up-regulated (the enzyme is induced by low molecular weight chitosan, expression pattern, overview); Cynanchum gracillimum [Li 2012]
- up-regulated (transcripts of ZmLOX5 are increased in response to jasmonic acid and salicylic acid treatments. ZmLOX5 is transiently induced both locally and systemically by wounding); Zea mays [Park 2010]

Localisation:
- not in chloroplasts; Malus domestica [Schiller 2015]
- chloroplast (subcellular localization analysis); Oryza sativa Japonica Group [Zhou 2014]
- cytoplasm; Diospyros kaki [Meng 2017]
- cytoplasm (isoforms LOX2 and LOX4); Zea mays [Tolley 2018]
- membrane; Musa acuminata [Kuo 2006]
- mitochondrion; Diospyros kaki [Meng 2017]
- plastid; Diospyros kaki [Meng 2017]
- plastid (isoform LOX6); Zea mays [Tolley 2018]
- tonoplast (isoform LOX4); Zea mays [Tolley 2018]

Source tissue:
- accumulation of LOX 1 class transcript is restricted to developing tubers, stolons, and roots correlating mRNA accumulation positively with tuber initiation and growth; Solanum tuberosum [Rameshwari 2015]
- cultivar/tissue specific expression of L-2, the expression is generally much higher in active bran/seed than in stabilized bran, mature seeds, and regenerated plants; Oryza sativa [Roychowdhury 2016]
- cultivar/tissue specific expression of r9-LOX1, the expression is generally much higher in active bran/seed than in stabilized bran, mature seeds, and regenerated plants; Oryza sativa Japonica Group [Roychowdhury 2016]
- enzyme production and activity level gradually increases with temperature, peaking at 30-35°C after both two and three weeks; Ipomoea nil [Nam 2012]
- low constitutive expression of Osr9-LOX1 in rice leaves, stems, and spikelets, but high constitutive expression in roots, expression analysis; Oryza sativa Japonica Group [Zhou 2014]
- no visible PCR bands from isozymes MdLOX1d, MdLOX4a, MdLOX5d, MdLOX5e and MdLOX9a during fruit development; Malus domestica [Schiller 2015]
- bud (Lox1 transcripts are predominantly detected in tubers and roots and to a much lesser extent in buds and leaves); Solanum tuberosum [Royo 1996]
- callus (highest expression of isoform LOX1); Raphanus sativus [Wang 2019]
- cotyledon; Gossypium hirsutum [Marmey 2007]
- flower bud; Ipomoea nil [Nam 2012]
- fruit; Diospyros kaki, Mangifera indica [Meng 2017, Deshpande 2017]
- fruit (expression analysis of isozymes); Malus domestica [Schiller 2015]
- leaf; Musa acuminata, Clematis vitalba, Nicotiana benthamiana, Solanum lycopersicum [Kuo 2006, Hamberg M. 2004, Huang 2011, Upadhyay 2019]
- leaf (Lox1 transcripts are predominantly detected in tubers and roots and to a much lesser extent in buds and leaves); Solanum tuberosum [Royo 1996]
- leaf (expression of CaLOX1 is differentially induced in pepper leaves not only during Xanthomonas campestris pv. vesicatoria infection but also after exposure to abiotic elicitors. Transient expression of CaLOX1 in pepper leaves induces the cell death phenotype and defense responses); Capsicum annuum [Hwang 2010]
- leaf (low expression level); Oryza sativa Japonica Group [Zhou 2014]
- leaf (not expressed in untreated leaves, but displays differential induction by defense-related hormones); Zea mays [Park 2010]
- root; Arabidopsis thaliana, Beta vulgaris, Solanum tuberosum [Vellosillo 2007, Hamberg 2011, Rameshwari 2015]
- root (Lox1 transcripts are predominantly detected in tubers and roots and to a much lesser extent in buds and leaves); Solanum tuberosum [Royo 1996]
- root (ZmLOX3 is a root-specific enzyme); Zea mays [Gao 2008]
- root (high expression level); Oryza sativa Japonica Group [Zhou 2014]
- seed; Oryza sativa Japonica Group, Oryza sativa [Roychowdhury 2016]
- seed (embryo); Hordeum vulgare [Doderer 1992]
- seed (expressed early in seed development); Prunus dulcis [Mita 2001]
- seed (the expression level of the r9-LOX1 gene is higher in imbibed seeds rather than developing seeds); Oryza sativa [Mizuno 2003]
- seed coat; Oryza sativa Japonica Group, Oryza sativa [Roychowdhury 2016]
- seedling; Cynanchum gracillimum, Oryza sativa Japonica Group [Li 2012, Zhou 2014]
- shoot (shoot apical meristem); Zea mays [Park 2010]
- spikelet (low expression level); Oryza sativa Japonica Group [Zhou 2014]
- stem (ZmLOX5 is strongly inducible in leaves and stems by wounding but not in roots); Zea mays [Park 2010]
- stem (low expression level); Oryza sativa Japonica Group [Zhou 2014]
- tassel; Zea mays [Park 2010]
- tuber; Solanum tuberosum [Rameshwari 2015]
- tuber (Lox1 transcripts are predominantly detected in tubers and roots and to a much lesser extent in buds and leaves. along tuber formation, Lox1 class transcripts are detected at the stolon stage, and their steady state levels increases during the early stages of tuber development); Solanum tuberosum [Royo 1996]

Variants:
- antisense expression of Osr9-lox1 (asr9lox1), by Agrobacterium tumefaciens-mediated transformation, decrease the amount of wound-induced (Z)-3-hexenal but increase levels of striped stem borer (SSB)-induced linolenic acid, lasmonic acid, salicylic acid and trypsin protease inhibitors; Oryza sativa Japonica Group [Zhou 2014]
- enzyme knockout in Oryza sativa by hpRNAi expression, transfection via Agrobacterium tumefaciens strain EHA105, in transgenic lines, r9-LOX1 expression is dramatically downregulated, compared to the nontransgenic controls. r9-LOX1 RNAi transgenic lines show 74.33% decrease in nonanal content (formed during oxidation of linoleic acid by lipoxygenase), but a 388.24% increase in acetic acid and 184.84% hexanal (direct products of 13-LOX); Oryza sativa Japonica Group [Roychowdhury 2016]
- expression of antisense coding sequence of a specific tuber LOX, the suppression mutant POTLX-1 exhibits a significant reduction in LOX activity in stolons and tubers; Solanum tuberosum [Rameshwari 2015]
- in transgenic lines, L-2, expression is dramatically downregulated, compared to the nontransgenic controls, enzyme knockout in Oryza sativa by hpRNAi expression, transfection via Agrobacterium tumefaciens strain EHA105; Oryza sativa [Roychowdhury 2016]
- A451G (the mutant reacts well with arachidonic acid even in the absence of fatty acid hydroperoxides); Homo sapiens [Zheng 2010]
- A562G (the product of the wild-type enzyme is 98.8% (9S,10E,12Z)-9-hydroperoxy-10,12-octadecadienoate and 1.2% (9Z,11E,13S)-13-hydroperoxy-11,13-octadecadienoate. The product of mutant enzyme A562G is 68.9% (9S,10E,12Z)-9-hydroperoxy-10,12-octadecadienoate and 31.1% (9Z,11E,13S)-13-hydroperoxy-11,13-octadecadienoate. Wild-type enzyme converts anandamide mainly to (11S)-hydroperoxyanandamide (99.4%). The mutant A562G forms (11S)-hydroperoxyanandamide and 15R-hydroperoxyanandamide in the ratio 3:2); Arabidopsis thaliana [Boeglin 2008]
- A564G (the product of the wild-type enzyme is 99.1% (9S,10E,12Z)-9-hydroperoxy-10,12-octadecadienoate and 0.9% (9Z,11E,13S)-13-hydroperoxy-11,13-octadecadienoate. The product of mutant enzyme A562G is 68.9% (9S,10E,12Z)-9-hydroperoxy-10,12-octadecadienoate and 31.1% (9Z,11E,13S)-13-hydroperoxy-11,13-octadecadienoate. Wild-type enzyme converts anandamide mainly to (11S)-hydroperoxyanandamide (71%), plus 16% (5S)-hydroperoxyanandamide. The mutant enzyme A564G forms two additional prominent products, 15-hydroperoxyanandamide (34%) and 9-hydroperoxyanandamide (19%)); Solanum lycopersicum [Boeglin 2008]
- G567A (site-directed mutagenesis, the mutant converts the dual positional specific LOX1:Md:1a to an enzyme with a high specificity for 9(S)-hydroperoxide formation); Malus domestica [Schiller 2015]
- I395F (the regioselectivity of the variant is changed from the n-12 position on C20 PUFA to the n-6 position to form 15S-HFAs); Sphingopyxis macrogoltabida [Kim 2022]
- V569W (the variant has a significantly lower secondx1eoxygenating activity compared to wild type enzyme); Sphingopyxis macrogoltabida [Kim 2022]

Subunits:
- primary and secondary structure analysis of linoleate 9S-lipoxygenase 3, domain structure, especially the PLAT domain that forms a beta-sandwich composed of two sheets of four strands each, overview; Solanum tuberosum [Rameshwari 2015]
- x * 101600, recombinant His-tagged isozyme LOX1c, SDS-PAGE; Malus domestica [Schiller 2015]
- x * 76000, His-tagged enzyme, SDS-PAGE; Myxococcus xanthus [An 2019]
- x * 90000, SDS-PAGE; Hordeum vulgare [Doderer 1992]
- x * 97400, about, sequence calculation; Nicotiana benthamiana [Huang 2011]
- x * 98000, about, sequence calculation, x * 110700, recombinant His-tagged enzyme, SDS-PAGE; Cynanchum gracillimum [Li 2012]
- x * 98000, calculated from sequence; Prunus dulcis [Mita 2001]
- x * 99100, calculated from sequence; Zea mays [Park 2010]

Molecular weight:
- 110700 Da (x * 98000, about, sequence calculation, x * 110700, recombinant His-tagged enzyme, SDS-PAGE); Cynanchum gracillimum [Li 2012]
- 85000 Da (gel filtration); Musa acuminata [Kuo 2006]
- 90000 Da (x * 90000, SDS-PAGE); Hordeum vulgare [Doderer 1992]
- 93200 Da (density gradient centrifugation); Hordeum vulgare [Doderer 1992]
- 97400 Da (x * 97400, about, sequence calculation); Nicotiana benthamiana [Huang 2011]
- 98000 Da (calculated from sequence); Prunus dulcis [Mita 2001]
- 98000 Da (x * 98000, about, sequence calculation, x * 110700, recombinant His-tagged enzyme, SDS-PAGE); Cynanchum gracillimum [Li 2012]
- 99100 Da (calculated from sequence); Zea mays [Park 2010]

pH optimum:
- 6; Prunus dulcis, Solanum tuberosum, Arabidopsis thaliana, Solanum lycopersicum, Nicotiana benthamiana [Mita 2001, Royo 1996, Boeglin 2008, Huang 2011]
- 6 (assay at); Cynanchum gracillimum [Li 2012]
- 6-6.5; Capsicum annuum [Hwang 2010]
- 6.2; Musa acuminata [Kuo 2006]
- 6.3; Oryza sativa [Mizuno 2003]
- 6.5; Hordeum vulgare, Mangifera indica [Doderer 1992, Deshpande 2017]
- 7.5; Malus domestica [Schiller 2015]

pH range:
- 5-7 (pH 5.0: about 50% of maximal activity, pH 7: about 70% of maximal activity); Musa acuminata [Kuo 2006]
- 5-7.5 (over 80% of maximal activity in a broad pH range with sharply decreasing relative activity below pH 5.0 and above pH 7.5); Malus domestica [Schiller 2015]
- 5-8.5 (pH 5.0: about 50% of maximal activity, pH 8.5: about 70% of maximal activity); Hordeum vulgare [Doderer 1992]
- 5.3-6.5 (pH 5.3: about 80% of maximal activity, pH 6.5: about 40% of maximal activity); Oryza sativa [Mizuno 2003]
- 8-9 (pH 8: 30% of optimal activity, pH 9: about 15% of maximal activity); Solanum lycopersicum [Boeglin 2008]

Temperature optimum:
- 20 °C; Oryza sativa [Mizuno 2003]
- 20 °C (assay at); Cynanchum gracillimum [Li 2012]
- 25 °C; Capsicum annuum [Hwang 2010]
- 35 °C; Nicotiana benthamiana [Huang 2011]
- 37 °C; Mangifera indica [Deshpande 2017]
- 40 °C; Musa acuminata [Kuo 2006]
- 45 °C; Malus domestica [Schiller 2015]

Temperature range:
- 10-50 °C (10°C: about 45% of maximal activity, 50°C: about 65% of maximal activity); Musa acuminata [Kuo 2006]
- 15-30 °C (15°C: about 90% of maximal activity, 30°C: about 40% of maximal activity); Oryza sativa [Mizuno 2003]
- 15-55 °C (isozyme LOX1:Md:1c displays high catalytic activity in a broad range of temperatures between 15°C and 50°C, with a sharp decrease above 50°C); Malus domestica [Schiller 2015]

References:
[Doderer 1992] Doderer, A.; Kokkelink, I.; van der Veen, S.; Valk, B.E.; Schram, A.W.; Douma, A.C. Purification and characterization of two lipoxygenase isoenzymes from germinating barley (1992), Biochim. Biophys. Acta, 1120, 97-104.
[Kuo 2006] Kuo, J.M.; Hwang, A.; Yeh, D.B.; Pan, M.H.; Tsai, M.L.; Pan, B.S. Lipoxygenase from banana leaf: purification and characterization of an enzyme that catalyzes linoleic acid oxygenation at the 9-position (2006), J. Agric. Food Chem., 54, 3151-3156.
[Mita 2001] Mita, G.; Gallo, A.; Greco, V.; Zasiura, C.; Casey, R.; Zacheo, G.; Santino, A. Molecular cloning and biochemical characterization of a lipoxygenase in almond (Prunus dulcis) seed (2001), Eur. J. Biochem., 268, 1500-1507.
[Royo 1996] Royo, J.; Vancanneyt, G.; Perez, A.G.; Sanz, C.; Störmann, K.; Rosahl, S.; Sanchez-Serrano, J.J. Characterization of three potato lipoxygenases with distinct enzymatic activities and different organ-specific and wound-regulated expression patterns (1996), J. Biol. Chem., 271, 21012-21009.
[Hamberg M. 2004] Hamberg M. Isolation and structures of two divinyl ether fatty acids from Clematis vitalba (2004), Lipids, 39, 565-569.
[Boeglin 2008] Boeglin, W.E.; Itoh, A.; Zheng, Y.; Coffa, G.; Howe, G.A.; Brash, A.R. Investigation of substrate binding and product stereochemistry issues in two linoleate 9-lipoxygenases (2008), Lipids, 43, 979-987.
[Gao 2007] Gao, X.; Shim, W.B.; G๖bel, C.; Kunze, S.; Feussner, I.; Meeley, R.; Balint-Kurti, P.; Kolomiets, M. Disruption of a maize 9-lipoxygenase results in increased resistance to fungal pathogens and reduced levels of contamination with mycotoxin fumonisin (2007), Mol. Plant Microbe Interact., 20, 922-933.
[Gao 2008] Gao, X.; Starr, J.; G๖bel, C.; Engelberth, J.; Feussner, I.; Tumlinson, J.; Kolomiets, M. Maize 9-lipoxygenase ZmLOX3 controls development, root-specific expression of defense genes, and resistance to root-knot nematodes (2008), Mol. Plant Microbe Interact., 21, 98-109.
[Mizuno 2003] Mizuno, K.; Iida, T.; Takano, A.; Yokoyama, M.; Fujimura, T. A new 9-lipoxygenase cDNA from developing rice seeds (2003), Plant Cell Physiol., 44, 1168-1175.
[Vellosillo 2007] Vellosillo, T.; Martínez, M.; Lopez, M.A.; Vicente, J.; Cascon, T.; Dolan, L.; Hamberg, M.; Castresana, C. Oxylipins produced by the 9-lipoxygenase pathway in Arabidopsis regulate lateral root development and defense responses through a specific signaling cascade (2007), Plant Cell, 19, 831-846.
[Marmey 2007] Marmey, P.; Jalloul, A.; Alhamdia, M.; Assigbetse, K.; Cacas, J.L.; Voloudakis, A.E.; Champion, A.; Clerivet, A.; Montillet, J.L.; Nicole, M. The gene is associated with the hypersensitive reaction of cotton Gossypium hirsutum to Xanthomonas campestris pv malvacearum (2007), Plant Physiol. Biochem., 45, 596-606.
[Hwang 2010] Hwang, I.S.; Hwang, B.K. The pepper 9-lipoxygenase gene CaLOX1 functions in defense and cell death responses to microbial pathogens (2010), Plant Physiol., 152, 948-967.
[Ben-Hayyim 2001] Ben-Hayyim, G.; Gueta-Dahan, Y.; Avsian-Kretchmer, O.; Weichert, H.; Feussner, I. Preferential induction of a 9-lipoxygenase by salt in salt-tolerant cells of Citrus sinensis L. Osbeck (2001), Planta, 212, 367-375.
[Park 2010] Park, Y.S.; Kunze, S.; Ni, X.; Feussner, I.; Kolomiets, M.V. Comparative molecular and biochemical characterization of segmentally duplicated 9-lipoxygenase genes ZmLOX4 and ZmLOX5 of maize (2010), Planta, 231, 1425-1437.
[Huang 2011] Huang, F.C.; Schwab, W. Cloning and characterization of a 9-lipoxygenase gene induced by pathogen attack from Nicotiana benthamiana for biotechnological application (2011), BMC Biotechnol., 11, 30.
[Li 2012] Li, J.; Zhao, P.J.; Ma, C.L.; Zeng, Y. A chitosan induced 9-lipoxygenase in Adelostemma gracillimum seedlings (2012), Int. J. Mol. Sci., 13, 540-551.
[Nam 2012] Nam, K.H.; Yoshihara, T. Interactions among LOX metabolites regulate temperature-mediated flower bud formation in morning glory (Pharbitis nil) (2012), J. Plant Physiol., 169, 1815-1820.
[Hamberg 2011] Hamberg, M.; Olsson, U. Efficient and specific conversion of 9-lipoxygenase hydroperoxides in the beetroot. Formation of pinellic acid (2011), Lipids, 46, 873-878.
[Vicente 2012] Vicente, J.; Cascon, T.; Vicedo, B.; Garcia-Agustin, P.; Hamberg, M.; Castresana, C. Role of 9-lipoxygenase and alpha-dioxygenase oxylipin pathways as modulators of local and systemic defense (2012), Mol. Plant, 5, 914-928.
[Zheng 2010] Zheng, Y.; Brash, A.R. Dioxygenase activity of epidermal lipoxygenase-3 unveiled: typical and atypical features of its catalytic activity with natural and synthetic polyunsaturated fatty acids (2010), J. Biol. Chem., 285, 39866-39875.
[Roychowdhury 2016] Roychowdhury, M.; Li, X.; Qi, H.; Li, W.; Sun, J.; Huang, C.; Wu, D. Functional characterization of 9-/13-LOXs in rice and silencing their expressions to improve grain qualities (2016), BioMed Res. Int., 2016, 4275904 .
[Schiller 2015] Schiller, D.; Contreras, C.; Vogt, J.; Dunemann, F.; Defilippi, B.G.; Beaudry, R.; Schwab, W. A dual positional specific lipoxygenase functions in the generation of flavor compounds during climacteric ripening of apple (2015), Hortic. Res., 2, 15003-15015 .
[Rameshwari 2015] Rameshwari, R.; Madhu, S.; Prasad, V.; Chapadgaonkar, S. Computational analysis of tuberization protein linoleate 9S-lipoxygenase 3 from Solanum tuberosum (2015), Int. J. ChemTech Res., 8, 294-310 .
[Zhou 2014] Zhou, G.; Ren, N.; Qi, J.; Lu, J.; Xiang, C.; Ju, H.; Cheng, J.; Lou, Y. The 9-lipoxygenase Osr9-LOX1 interacts with the 13-lipoxygenase-mediated pathway to regulate resistance to chewing and piercing-sucking herbivores in rice (2014), Physiol. Plant., 152, 59-69 .
[Kim 2022] Kim, S.E.; Lee, J.; An, J.U.; Kim, T.H.; Oh, C.W.; Ko, Y.J.; Krishnan, M.; Choi, J.; Yoon, D.Y.; Kim, Y.; Oh, D.K. Regioselectivity of an arachidonate 9S-lipoxygenase from Sphingopyxis macrogoltabida that biosynthesizes 9S,15S- and 11S,17S-dihydroxy fatty acids from C20 and C22 polyunsaturated fatty acids (2022), Biochim. Biophys. Acta Mol. Cell Biol. Lipids, 1867, 159091 .
[Upadhyay 2019] Upadhyay, R.K.; Handa, A.K.; Mattoo, A.K. Transcript abundance patterns of 9- and 13-lipoxygenase subfamily gene members in response to abiotic stresses (heat, cold, drought or salt) in tomato (Solanum lycopersicum L.) highlights member-specific dynamics relevant to each stress (2019), Genes (Basel), 10, 683 .
[Meng 2017] Meng, K.; Hou, Y.; Han, Y.; Ban, Q.; He, Y.; Suo, J.; Rao, J. Exploring the functions of 9-lipoxygenase (DkLOX3) in ultrastructural changes and hormonal stress response during persimmon fruit storage (2017), Int. J. Mol. Sci., 18, 589 .
[Wang 2019] Wang, J.; Hu, T.; Wang, W.; Hu, H.; Wei, Q.; Wei, X.; Bao, C. Bioinformatics analysis of the lipoxygenase gene family in radish (Raphanus sativus) and functional characterization in response to abiotic and biotic stresses (2019), Int. J. Mol. Sci., 20, 6095 .
[An 2019] An, J.U.; Lee, I.G.; Ko, Y.J.; Oh, D.K. Microbial synthesis of linoleate 9S-lipoxygenase derived plant C18 oxylipins from C18 polyunsaturated fatty acids (2019), J. Agric. Food Chem., 67, 3209-3219 .
[Battilani 2018] Battilani, P.; Lanubile, A.; Scala, V.; Reverberi, M.; Gregori, R.; Falavigna, C.; Dallasta, C.; Park, Y.S.; Bennett, J.; Borrego, E.J.; Kolomiets, M.V. Oxylipins from both pathogen and host antagonize jasmonic acid-mediated defence via the 9-lipoxygenase pathway in Fusarium verticillioides infection of maize (2018), Mol. Plant Pathol., 19, 2162-2176 .
[Deshpande 2017] Deshpande, A.B.; Chidley, H.G.; Oak, P.S.; Pujari, K.H.; Giri, A.P.; Gupta, V.S. Isolation and characterization of 9-lipoxygenase and epoxide hydrolase 2 genes Insight into lactone biosynthesis in mango fruit (Mangifera indica L.) (2017), Phytochemistry, 138, 65-75 .
[Tolley 2018] Tolley, J.; Nagashima, Y.; Gorman, Z.; Kolomiets, M.; Koiwa, H. Isoform-specific subcellular localization of Zea mays lipoxygenases and oxo-phytodienoate reductase 2 (2018), Plant Gene, 13, 36-41 .
[Woldemariam 2018] Woldemariam, M.; Ahern, K.; Jander, G.; Tzin, V. A role for 9-lipoxygenases in maize defense against insect herbivory (2018), Plant Signal. Behav., 13, e1422462 .